Regulated entity: CHMP2A
Type: protein
Organism: Homo sapiens
Identifier: O43633
Protein name: Charged multivesicular body protein 2a

Curated causal relations that act on it:
- VPS4A (Vacuolar protein sorting-associated protein 4A) up-regulates the activity of CHMP2A by cleavage.
  Evidence (PMID 30989108; in vitro): Here, we show, using high-speed atomic force microscopy and electron microscopy, that the AAA-type adenosine triphosphatase VPS4 constricts and cleaves ESCRT-III CHMP2A-CHMP3 helical filaments in vitro. Our results demonstrate that VPS4 actively constricts ESCRT-III filaments and cleaves them before their complete disassembly. We propose that the formation of ESCRT-III dome-like end caps by VPS4 within a membrane neck structure constricts the membrane to set the stage for membrane fission.